Pathway figure: The aspartate-derived amino acid synthesis pathway as defined by Curien et al
Paper: Tracing regulatory routes in metabolism using generalised supply-demand analysis. Carl D. Christensen, et al. BMC Syst Biol. 2015;9:89. PMC4669674, F3
Automatic matches of the figure's words to Homo sapiens gene names (unchecked): THRB, THRA

Caption: The aspartate-derived amino acid synthesis pathway as defined by Curien et al. []. Reactions are numbered according to the key. Green lines ending with solid arrows indicate activation of a reaction or potentiation of an allosteric effect, while red lines ending with daggers indicate inhibition of reactions or damping of an allosteric effect. Strong allosteric effects are indicated with solid lines, while weak effects are shown with dashed lines. The stoichiometry of each reaction is 1 to 1. Intermediates are abbreviated as follows: Ado-Met: S-adenosylmethionine; ASA: aspartate-semialdehyde; Asp: aspartate; AspP: aspartyl phosphate; Cys: cysteine; Hser: homoserine; Ile: isoleucine; Lys: lysine; PHser: phosphohomoserine; Thr: threonine; Val: valine
